MNXR160384: Formation of 1-Eicosatrienoylglycerophosphocholine (Delta 11, 14, 17) by Phospholipase A2

Reaction: phosphatidylcholine(1+) + H2O = R total 2 position + 1-Eicosatrienoylglycerophosphocholine (Delta 11, 14, 17)
Not balanced or not checked.

The same reaction in each source database:
- BiGG PCHOLDET_HSPLA2 (Formation of 1-Eicosatrienoylglycerophosphocholine (Delta 11, 14, 17) by Phospholipase A2): H+ + R total 2 position + 1-Eicosatrienoylglycerophosphocholine (Delta 11, 14, 17) = H2O H2O + Phosphatidylcholine (homo sapiens)
